TA4 (cpd22933) in ModelSEED biochemistry

formula C14H7I4O4, charge -1, mass 748.0; SMILES O=C([O-])Cc1cc(I)c(Oc2cc(I)c(O)c(I)c2)c(I)c1; InChIKey PPJYSSNKSXAVDB-UHFFFAOYSA-M

Synonyms: Tetrac; tetraiodothyroacetate; tetraiodothyroacetic acid

MetaCyc CPD-11403

Formed in:
- 3,3',5,5'-tetraiodo-L-thyronine => TA4 (rxn20969)
Consumed in:
- UDPglucuronate + TA4 => UDP + H+ + tetraiodothyroacetate ether glucuronide (rxn20975, EC 2.4.1.17)
- UDPglucuronate + TA4 <=> UDP + tetraiodothyroacetate ester glucuronide (rxn20977, EC 2.4.1.17)